Curated chemical-gene interactions, Comparative Toxicogenomics Database
Organism: Homo sapiens

The compound analog results in decreased phosphorylation of protein:
- AKT1 (PMID 24875536)

The compound analog results in increased expression of protein:
- BECN1 (PMID 24875536)

The compound results in increased cleavage of protein:
- GSDMD (PMID 38172301)

The compound results in increased secretion of protein:
- IL1B (PMID 38172301)

The compound analog results in increased cleavage of protein:
- PARP1 (PMID 24875536)

Interactions in context:
- Acetylcysteine inhibits the reaction [the compound analog results in decreased phosphorylation of AKT1 protein] (PMID 24875536)
- Disulfiram inhibits the reaction [the compound results in increased secretion of IL1B protein] (PMID 38172301)
- 3-methyladenine inhibits the reaction [the compound analog results in increased cleavage of PARP1 protein] (PMID 24875536)
- Acetylcysteine inhibits the reaction [the compound analog results in increased cleavage of PARP1 protein] (PMID 24875536)

Effects on cell and tissue processes:
- the compound analog results in increased apoptotic process, in Neuroglia, Cell Line, Tumor (PMID 24875536)
- the compound analog results in increased autophagy, in Neuroglia, Cell Line, Tumor (PMID 24875536)
- the compound results in increased cell death, in Hep G2 Cells (PMID 31863871)
- Omeprazole inhibits the reaction [the compound results in increased cell death], in Hep G2 Cells (PMID 31863871)
- 3-methyladenine inhibits the reaction [the compound analog results in decreased cell population proliferation], in Neuroglia, Cell Line, Tumor (PMID 24875536)
- Acetylcysteine inhibits the reaction [the compound analog results in decreased cell population proliferation], in Neuroglia, Cell Line, Tumor (PMID 24875536)
- the compound analog results in decreased cell population proliferation, in Neuroglia, Cell Line, Tumor (PMID 24875536)
- pyrazolanthrone inhibits the reaction [the compound analog results in decreased cell population proliferation], in Neuroglia, Cell Line, Tumor (PMID 24875536)
- CAT protein inhibits the reaction [the compound results in decreased cellular metabolic process], in Hep G2 Cells (PMID 38172301)
- Disulfiram affects the reaction [the compound results in decreased cellular metabolic process], in Hep G2 Cells (PMID 38172301)
- the compound results in decreased cellular metabolic process, in Hep G2 Cells (PMID 38172301)
- the compound results in increased detection of oxidative stress, in Hep G2 Cells (PMID 38172301)
- [the compound results in increased detection of oxidative stress] which results in increased abundance of Reactive Oxygen Species, in Hep G2 Cells, Intracellular Space (PMID 38172301)
- Disulfiram inhibits the reaction [the compound results in decreased plasma membrane organization], in Hep G2 Cells (PMID 38172301)
- the compound results in decreased plasma membrane organization, in Hep G2 Cells (PMID 38172301)
- the compound results in increased pyroptosis, in Hep G2 Cells (PMID 38172301)
- the compound analog results in increased release of cytochrome c from mitochondria, in Neuroglia, Cell Line, Tumor (PMID 24875536)

Compound: divinyl sulfone (MeSH C009873)
